Relations of Homo sapiens KRTAP6-3 in Comparative Toxicogenomics Database, through Pathway Commons

KRTAP6-3 is affected by Resveratrol [PMID 23557933]; benzo[a]pyrene [PMID 27901495]; cadmium atom [PMID 35301059].